MNXR167061: reaction in the MetaNetX namespace

Reaction: NADH + H(+) + 5alpha-cholest-7-en-3-one = lathosterol + NAD(+)
Mass and charge balanced.

The same reaction in each source database:
- Rhea 35463: lathosterol + NAD(+) = 5alpha-cholest-7-en-3-one + NADH + H(+)
